galactono-1,4-lactone
Mus musculus, Comparative Toxicogenomics Database, MeSH C534014

Effects on cell and tissue processes:
- [Tretinoin affects lactone metabolic process] which results in decreased abundance of galactono-1,4-lactone, in Fetus, Palate (PMID 37278767)
